RHEA:86879: 2-(9Z-octadecenoyl)-sn-glycero-3-phosphocholine + (9Z)-octadecenoyl-CoA = 1,2-di-(9Z-octadecenoyl)-sn-glycero-3-phosphocholine + CoA

Left side:
- 2-(9Z-octadecenoyl)-sn-glycero-3-phosphocholine [2-oleoyl-sn-glycero-3-phosphocholine]: CHEBI:76071; formula C26H52NO7P, charge 0; SMILES CCCCCCCC/C=C\CCCCCCCC(=O)O[C@H](CO)COP(=O)([O-])OCC[N+](C)(C)C
- (9Z)-octadecenoyl-CoA [oleoyl-CoA(4−)]: CHEBI:57387; formula C39H64N7O17P3S, charge -4; SMILES CCCCCCCC/C=C\CCCCCCCC(=O)SCCNC(=O)CCNC(=O)[C@H](O)C(C)(C)COP(=O)([O-])OP(=O)([O-])OC[C@H]1O[C@@H](n2cnc3c(N)ncnc32)[C@H](O)[C@@H]1OP(=O)([O-])[O-]
Right side:
- 1,2-di-(9Z-octadecenoyl)-sn-glycero-3-phosphocholine [1,2-dioleoyl-sn-glycero-3-phosphocholine]: CHEBI:74669; formula C44H84NO8P, charge 0; SMILES CCCCCCCC/C=C\CCCCCCCC(=O)OC[C@H](COP(=O)([O-])OCC[N+](C)(C)C)OC(=O)CCCCCCC/C=C\CCCCCCCC
- CoA [coenzyme A(4−)]: CHEBI:57287; formula C21H32N7O16P3S, charge -4; SMILES CC(C)(COP(=O)([O-])OP(=O)([O-])OC[C@H]1O[C@@H](n2cnc3c(N)ncnc32)[C@H](O)[C@@H]1OP(=O)([O-])[O-])[C@@H](O)C(=O)NCCC(=O)NCCS
Reaction SMILES (left to right): CCCCCCCC/C=C\CCCCCCCC(=O)O[C@H](CO)COP(=O)([O-])OCC[N+](C)(C)C.CCCCCCCC/C=C\CCCCCCCC(=O)SCCNC(=O)CCNC(=O)[C@H](O)C(C)(C)COP(=O)([O-])OP(=O)([O-])OC[C@H]1O[C@@H](N2C=NC3=C2N=CN=C3N)[C@H](O)[C@@H]1OP(=O)([O-])[O-]>>CCCCCCCC/C=C\CCCCCCCC(=O)OC[C@H](COP(=O)([O-])OCC[N+](C)(C)C)OC(=O)CCCCCCC/C=C\CCCCCCCC.CC(C)(COP(=O)([O-])OP(=O)([O-])OC[C@H]1O[C@@H](N2C=NC3=C2N=CN=C3N)[C@H](O)[C@@H]1OP(=O)([O-])[O-])[C@@H](O)C(=O)NCCC(=O)NCCS
Status: approved, chemically balanced.
Specific form of: a 2-acyl-sn-glycero-3-phosphocholine + an acyl-CoA = a 1,2-diacyl-sn-glycero-3-phosphocholine + CoA (RHEA:10332)

Enzymes curated in Swiss-Prot (2 proteins, 2 organisms):
- Homo sapiens (Human): LPCAT4, Lysophospholipid acyltransferase LPCAT4 (Q643R3; physiological direction left-to-right; experimental; PMID:41740885)
- Mus musculus (Mouse): Lpcat4, Lysophospholipid acyltransferase LPCAT4 (Q6NVG1; physiological direction left-to-right; experimental; PMID:41740885)

Literature: PMID:41740885
